Hydrogen sulfide biosynthesis in Microcystis aeruginosa (strain NIES-843 / IAM M-2473)

Class: Sulfur metabolism

Sub-pathway: sulfite from sulfate
Step 1 of 3: Sulfate adenylyltransferase, gene sat (MAE_17390), UniProt B0JW81, EC 2.7.7.4
  sulfate + ATP + H(+) = adenosine 5'-phosphosulfate + diphosphate [RHEA:18133]
  Evidence for the pathway: by sequence model
Step 2 of 3: Adenylyl-sulfate kinase, gene cysC (MAE_31330), UniProt B0JL16, EC 2.7.1.25
  adenosine 5'-phosphosulfate + ATP = 3'-phosphoadenylyl sulfate + ADP + H(+) [RHEA:24152]
  Function: Catalyzes the synthesis of activated sulfate.
  Evidence for the pathway: by sequence model
